EC 3.2.1.154: fructan beta-(2,6)-fructosidase (BRENDA) (part 2 of 2)
Reaction: Hydrolysis of terminal, non-reducing (2->6)-linked beta-D-fructofuranose residues in fructans

Protein in Lolium rigidum: enzyme contains three activities that hydrolyze beta-2,6-glycosidic linkages faster than beta-2,1-glycosidic linkages and two activities hydrolyze beta-2,1-glycosidic linkages faster than beta-2,6-glycosidic linkages [Bonnett 1995]
Substrates and products in Lolium rigidum: 6,6,6-kestopentaose + H2O -> ? [Bonnett 1995]
Inhibitors (-) in Lolium rigidum: sucrose [Bonnett 1995]
Purification in Lolium rigidum: partial, enzyme contains three activities that hydrolyze beta-2,6-glycosidic linkages faster than beta-2,1-glycosidic linkages and two activities hydrolyze beta-2,1-glycosidic linkages faster than beta-2,6-glycosidic linkages [Bonnett 1995]
Names used in Lolium rigidum: 6-FEH [Bonnett 1995]; beta-(2-6)-fructan exohydrolase [Bonnett 1995]; levanase [Bonnett 1995]

Protein in Lacticaseibacillus paracasei: ssp. paracasei P 4134 [Müller 1997]
Substrates and products in Lacticaseibacillus paracasei: inulin + H2O -> fructose + ? [Müller 1997]; low ability to hydrolyze sucrose [Müller 1997]
Localisation in Lacticaseibacillus paracasei: extracellular [Müller 1997]
Source tissue in Lacticaseibacillus paracasei: culture filtrate [Müller 1997]
Subunits in Lacticaseibacillus paracasei: x * 42000, SDS-PAGE [Müller 1997]
Molecular weight in Lacticaseibacillus paracasei: 42000 Da (x * 42000, SDS-PAGE) [Müller 1997]

Protein in Arabidopsis thaliana: studied in [De Coninck 2005]
Cloning in Arabidopsis thaliana: expression in Pichia pastoris [De Coninck 2005]
Names used in Arabidopsis thaliana: AtcwINV3 [De Coninck 2005]

Protein in Streptococcus mutans GS-5: GS-5 [Burne 1987]

Protein in Lactiplantibacillus pentosus B235: B235 [Paludan-Muller 2002]

References:
[Burne 1987] Burne, R.A.; Schilling, K.; Bowen, W.H.; Yasbin, R.E. Expression, purification, and characterization of an exo-beta-D-fructosidase of Streptococcus mutans (1987), J. Bacteriol., 169, 4507-4517.
[Paludan-Muller 2002] Paludan-Muller, C.; Gram, L.; Rattray, F.P. Purification and characterisation of an extracellular fructan beta-fructosidase from a Lactobacillus pentosus strain isolated from fermented fish (2002), Syst. Appl. Microbiol., 25, 13-20.
[Bonnett 1995] Bonnett, G.D.; Simpson, R.J. Fructan exohydrolase activities from Lolium rigidum that hydrolyze ??2, 1? and ??2, 6?glycosidic linkages at different rates (1995), New Phytol., 131, 199-209.
[Müller 1997] Müller, M.; Seyfarth, W. Purification and substrate specificity of an extracellular fructanhydrolase from Lactobacillus paracasei ssp. paracasei P 4134 (1997), New Phytol., 136, 89-96.
[De Coninck 2005] De Coninck, B.; Le Roy, K.; Francis, I.; Clerens, S.; Vergauwen, R.; Halliday, A.M.; Smith, S.M.; Van Laere, A.; van den Ende, W. Arabidopsis AtcwINV3 and 6 are not invertases but are fructan exohydrolases (FEHs) with different substrate specificities (2005), Plant Cell Environ., 28, 432-443.